# 4,5-Dibromo-1H-pyrrole-2-carbonyl-[peptidyl-carrier protein] + FADH2 + Bromide + Oxygen <=> 3,4,5-Tribromo-1H-pyrrole-2-carbonyl-[peptidyl-carrier protein] + FAD + 2 H2O
KEGG reaction R12029

## Equation
4,5-Dibromo-1H-pyrrole-2-carbonyl-[peptidyl-carrier protein] + FADH2 + Bromide + Oxygen <=> 3,4,5-Tribromo-1H-pyrrole-2-carbonyl-[peptidyl-carrier protein] + FAD + 2 H2O

## Compounds
H2O (C00001, H2O)
Oxygen (C00007, O2)
FAD (C00016, C27H33N9O15P2)
Bromide (C01324, Br)
FADH2 (C01352, C27H35N9O15P2)
4,5-Dibromo-1H-pyrrole-2-carbonyl-[peptidyl-carrier protein] (C21863, C5H2Br2NOSR)
3,4,5-Tribromo-1H-pyrrole-2-carbonyl-[peptidyl-carrier protein] (C21864, C5HBr3NOSR)

## Substrate-product pairs
4,5-Dibromo-1H-pyrrole-2-carbonyl-[peptidyl-carrier protein] / 3,4,5-Tribromo-1H-pyrrole-2-carbonyl-[peptidyl-carrier protein] (RC01363)

## Enzymes
1H-pyrrole-2-carbonyl-[peptidyl-carrier protein] brominase (EC 1.14.19.57)

## Comment
the last step of three-step reaction (see R12030, R12027+R12028+R12029)

## Cross-references
RHEA: 56483
